A KEGG ortholog group

Diseases:
  Multiple mitochondrial dysfunctions syndrome (H01894)
  Auditory neuropathy (H02339)

Functional classification:
  KEGG Orthology (KO) > Brite Hierarchies > Protein families: genetic information processing > Mitochondrial biogenesis
  Enzymes > 1. Oxidoreductases > 1.18  Acting on iron-sulfur proteins as donors > 1.18.1  With NAD+ or NADP+ as acceptor > 1.18.1.6  this ortholog
  Mitochondrial biogenesis > Mitochondrial quality control factors > Regulator of mitochondrial biogenesis > Proteins involved in Fe-S cluster biogenesis

The ortholog described above: adrenodoxin-NADP+ reductase
KEGG ortholog K18914
Symbol: FDXR
EC: 1.18.1.6

Genes in model organisms:
  Homo sapiens (human): FDXR
  Mus musculus (house mouse): Fdxr
  Drosophila melanogaster (fruit fly): dare
  Caenorhabditis elegans (nematode): Y62E10A.6
  Saccharomyces cerevisiae (budding yeast): ARH1
  Arabidopsis thaliana (thale cress): AT4G32360
  Rattus norvegicus (rat): Fdxr
  Danio rerio (zebrafish): fdxr
  Schizosaccharomyces pombe (fission yeast): arh1
  Oryza sativa japonica (Japanese rice): 4329009

Cross-references:
  COG: COG0493
  GO: 0015039

References:
  Solish SB et al. Human adrenodoxin reductase: two mRNAs encoded by a single gene on chromosome 17cen----q25 are expressed in steroidogenic tissues. Proc Natl Acad Sci U S A 85:7104-8 (1988) PMID:2845396
